A compound

Properties
  Formula: C19H20N2O
  Exact mass: 292.1576
  Mol weight: 292.37

Reactions
  16-Epivellosimine <=> this compound (R05826)
  10-Deoxysarpagine + NADP+ <=> this compound + NADPH + H+ (R05827, EC 1.1.1.273)

Pathways
  Indole alkaloid biosynthesis (map00901)
  Biosynthesis of secondary metabolites (map01110)

Classification
  Phytochemical compounds > Alkaloids > Alkaloids derived from tryptophan and anthranilic acid > Indole alkaloids

This compound is Vellosimine.
KEGG compound C11634

Cross-references
  CAS: 6874-98-2
  PubChem: 13799
  KNApSAcK: C00045433 C00048226
  NIKKAJI: J9.640G
